Dehydroferreirin (cpd08917) in ModelSEED biochemistry

formula C16H11O6, charge -1, mass 300.0; SMILES COc1ccc(-c2coc3cc([O-])cc(O)c3c2=O)c(O)c1; InChIKey OZEVXMDBOINMTC-UHFFFAOYSA-M

Synonyms: 2'-Hydroxybiochanin A

KEGG C12135

Formed in:
- NADPH + O2 + H+ + Biochanin A => H2O + NADP + Dehydroferreirin (rxn04416, EC 1.14.13.89)
Consumed in:
- NADPH + 2 H+ + Dehydroferreirin <=> NADP + Ferreirin (rxn04418, EC 1.3.1.45)